OSGEP (O-sialoglycoprotein endopeptidase)
Signalling relations curated in SPIKE. Organism: Homo sapiens.

Interacts with: GP1BA (IP) [PMID 16189514]; DNAJA1 (Y2H) [PMID 17145710, 17353931]; LAGE3 (Y2H) [PMID 17145710, 17353931]; RAB5C (Y2H) [PMID 17145710, 17353931]